Class: enzyme

Members:
- phosphoinositide kinase, FYVE-type zinc finger containing: PIKFYVE (phosphoinositide kinase, FYVE-type zinc finger containing)

Target family: 1-phosphatidylinositol-3-phosphate 5-kinase family